Relations of Homo sapiens LIMS4 in Comparative Toxicogenomics Database, through Pathway Commons

LIMS4 is affected by doxorubicin [PMID 29803840].